Organism: Homo sapiens
Category: Metabolite Pathway / Metabolic

## Description
Metabolites of Metaraminol are predicted with biotransformer.

## Proteins
Cytochrome P450 3A4 (CYP3A4, P08684)

## Compounds and other labels in the diagram
Liver; Metaraminol

## References
PMID 35536252, PMID 11181494, PMID 3460094, PMID 3267210

Pathway: Metaraminol Predicted Metabolism Pathway (SMP0174785, PW176463)